# Inhibitors of apoptosis (IAP) protein family
Class: protein

Members:
1. NLR family apoptosis inhibitory protein: NAIP (NLR family apoptosis inhibitory protein)
2. baculoviral IAP repeat containing 2: BIRC2 (baculoviral IAP repeat containing 2)
3. baculoviral IAP repeat containing 3: BIRC3 (baculoviral IAP repeat containing 3)
4. X-linked inhibitor of apoptosis: XIAP (X-linked inhibitor of apoptosis)
5. baculoviral IAP repeat containing 5: BIRC5 (baculoviral IAP repeat containing 5)
6. baculoviral IAP repeat containing 6: BIRC6 (baculoviral IAP repeat containing 6)
7. baculoviral IAP repeat containing 7: BIRC7 (baculoviral IAP repeat containing 7)
8. baculoviral IAP repeat containing 8: BIRC8 (baculoviral IAP repeat containing 8)